CNOT2 (CCR4-NOT transcription complex subunit 2)
Homo sapiens, CollecTRI2

Regulator class: transcription cofactor
Content: signed links from curated resources and from text mining of abstracts (ExTRI2); counts in brackets are statements of an increase or a decrease

Activated targets (5):
- CASP3 (caspase 3): ExTRI2; PMID 32316188
- CEBPA (CCAAT enhancer binding protein alpha): ExTRI2 (3 up, 0 down); PMID 26584287
- DICER1 (dicer 1, ribonuclease III): ExTRI2 (2 up, 0 down); PMID 35117819
- EPAS1 (endothelial PAS domain protein 1): ExTRI2; PMID 29024811
- VEGFA (vascular endothelial growth factor A): ExTRI2; PMID 29024811

Repressed targets (11):
- CTNNB1 (catenin beta 1): ExTRI2 (0 up, 2 down); PMID 26584287
- STAT1 (signal transducer and activator of transcription 1): ExTRI2; PMID 31155293
- DDIT3 (DNA damage inducible transcript 3): ExTRI2; PMID 21299754
- TP53 (tumor protein p53): ExTRI2 (0 up, 5 down); PMID 34680125
- MID1IP1 (MID1 interacting protein 1): ExTRI2; PMID 34680125
- ATG5 (autophagy related 5): ExTRI2; PMID 28537904
- JAK1 (Janus kinase 1): ExTRI2; PMID 31155293
- SQSTM1 (sequestosome 1): ExTRI2; PMID 28537904
- GSK3A (glycogen synthase kinase 3 alpha): ExTRI2 (0 up, 3 down); PMID 26584287
- MYC (MYC proto-oncogene, bHLH transcription factor): ExTRI2 (2 up, 7 down); PMID 38139419, 34680125, 32316188, 36233202, 37550432, 36569330
- MIR10A (microRNA 10a): ExTRI2; PMID 35117819
